Phospholipid metabolism in Streptococcus suis (strain 05ZYH33)

Class: Lipid metabolism

Member: Phosphate acyltransferase, gene plsX (SSU05_0024), UniProt A4VSA7, EC 2.3.1.274
  a fatty acyl-[ACP] + phosphate = an acyl phosphate + holo-[ACP] [RHEA:42292]
  Location: Cytoplasm
  Evidence for the pathway: by sequence model
